# KCNK7
Organism: Homo sapiens
Identifier: Q9Y2U2
Protein name: Potassium channel subfamily K member 7

Regulation collected from pathway and interaction resources:
- FOXP3 (Forkhead box protein P3) regulates transcription of KCNK7 [HTRIdb; PMID 20554955]

Intercellular roles and location: ion channel, peripheral, receptor, transmembrane, transporter